EC 2.1.1.269: dimethylsulfoniopropionate demethylase

Reaction catalysed:
- S,S-dimethyl-beta-propiothetin + (6S)-5,6,7,8-tetrahydrofolate = 3-(methylsulfanyl)propanoate + (6S)-5-methyl-5,6,7,8-tetrahydrofolate + H(+)
Other names: dimethylsulfoniopropionate-dependent demethylase A
Comments:
- The enzyme from the marine bacteria Pelagibacter ubique and Ruegeria pomeroyi are specific toward S,S-dimethyl-beta-propiothetin.
- They do not demethylate glycine-betaine.
Class: Transferases (EC 2.-.-.-) > Transferring one-carbon groups (EC 2.1.-.-) > Methyltransferases (EC 2.1.1.-)
Rhea reactions: S,S-dimethyl-beta-propiothetin + (6S)-5,6,7,8-tetrahydrofolate = 3-(methylsulfanyl)propanoate + (6S)-5-methyl-5,6,7,8-tetrahydrofolate + H(+) (RHEA:35467)

Swiss-Prot proteins (2 in 2 organisms):
- Pelagibacter ubique (strain HTCC1062): dmdA (Q4FP21)
- Ruegeria pomeroyi (strain ATCC 700808 / DSM 15171 / DSS-3) (Silicibacter pomeroyi): dmdA (Q5LS57)
